Endothelial cells
Organism: Homo sapiens
Source: CellTypist, cell type

Members (11):
1. ACKR1, ADGRL4, CFI, CLDN5, MEOX2, MMRN2, PLVAP, RAMP3, SELE, SOX17, SPARCL1